PSRC1: innate immunity interactions
Curated in InnateDB. Organism: Homo sapiens.

APP interacts with PSRC1 (physical association). protein array, PMID 21832049